Organism: Homo sapiens

Regulation collected from pathway and interaction resources:
E2F1 (Transcription factor E2F1) induces transcription of [this gene product] [TransmiR; PMID 19034270, 26961310]
MYCN (N-myc proto-oncogene protein) activates (majority of sources) or inhibits [this gene product] [TransmiR; PMID 20080637, 27167114]
AHR (Aryl hydrocarbon receptor) induces transcription of [this gene product] [TransmiR; PMID 24798859]
ARNT (Aryl hydrocarbon receptor nuclear translocator) induces transcription of [this gene product] [TransmiR; PMID 24798859]
ATF4 (Cyclic AMP-dependent transcription factor ATF-4) represses transcription of [this gene product] [TransmiR; PMID 22739985]
E2F2 (Transcription factor E2F2) induces transcription of [this gene product] [TransmiR; PMID 26961310]
E2F3 (Transcription factor E2F3) induces transcription of [this gene product] [TransmiR; PMID 26961310]
E2F7 (Transcription factor E2F7) represses transcription of [this gene product] [TransmiR; PMID 26961310]
JUN (Transcription factor Jun) induces transcription of [this gene product] [TransmiR; PMID 24292682]
MAX (Protein max) induces transcription of [this gene product] [TransmiR; PMID 20080637]
MYC (Myc proto-oncogene protein) represses transcription of [this gene product] [TransmiR; PMID 23028803]
NFE2L2 (Nuclear factor erythroid 2-related factor 2) represses transcription of [this gene product] [TransmiR; PMID 22739985]
PTEN (Phosphatidylinositol 3,4,5-trisphosphate 3-phosphatase and dual-specificity protein phosphatase PTEN) induces transcription of [this gene product] [TransmiR; PMID 20388916]
TAFAZZIN (Tafazzin) induces transcription of [this gene product] [TransmiR; PMID 27797825]
TEAD1 (Transcriptional enhancer factor TEF-1) induces transcription of [this gene product] [TransmiR; PMID 27797825]
WWTR1 (WW domain-containing transcription regulator protein 1) induces transcription of [this gene product] [TransmiR; PMID 27797825]
YAP1 (Transcriptional coactivator YAP1) induces transcription of [this gene product] [TransmiR; PMID 27797825]

Target: hsa-miR-25-3p
Identifier: MIMAT0000081